# Sanglifehrin A
Type: natural product

Targets:
peptidylprolyl isomerase A [PPIA] (inhibitor, inhibition; pKd 8.5; human; PMID 30074795)
peptidylprolyl isomerase A [PPIA] (inhibitor, inhibition; pIC50 9.0; human; PMID 11412991)